Candidate Homo sapiens genes, from OCR of the figure and alias matching: MAPK10, MAP2K7, MAPK9, JUN, TREH, MAPK8

Caption: Fig. 7. GC action on the JNK pathway. (1) In the absence of GCs, GR is located in the cytoplasmic compartment and associated with multiprotein complexes. Likewise, in non-stimulated cells, JNK associated with MKK7 is tied by scaffold proteins into specific signaling modules. In the nuclear compartment, AP-1 complexes containing c-Jun are bound to the TPA response elements (TREs) found in the regulatory sequences of the AP-1 target genes, although the AP-1-dependent transcription is turned off. (2) Upon stimulation, the signal is transduced along the JNK pathway signaling modules by a cascade of phosphorylation events (filled circles) that ends in the activation of JNK. Active JNK dissociates from the signaling module and translocates into the nuclear compartment where it associates with and phosphorylates the c-Jun N-terminal domain. Thereafter, c-Jun phosphorylation induces the dissociation of a repressor complex resulting in AP-1 activation and, in consequence, triggers transcription of AP-1-responsive genes. (3) In the presence of GCs (inverted triangles), hormone-bound GR dissociates from the multiprotein complexes and exposes a JNK docking site. Some JNK molecules dissociate from the signaling modules, bind to GR and travel together with GR into the nuclear compartment where they associate with c-Jun. (4) In these conditions, upon stimulation, JNK-deficient signaling modules fail to transduce the signal, resulting in the GC-induced inhibition of JNK pathway activation. In consequence, fewer molecules of active JNK are produced and, hence, enter into the nucleus. In addition, these active JNK molecules have to compete for the c-Jun docking sites with the already c-Jun-bound inactive JNK molecules.
Paper: Glucocorticoid receptor–JNK interaction mediates inhibition of the JNK pathway by glucocorticoids. Alejandra Bruna, et al. EMBO J. 2003 Nov 17;22(22):6035-6044. PMC275446, F7
Pathway figure: Glucocorticoid receptor–JNK interaction mediates inhibition of the JNK pathway by glucocorticoids
